Protein: FADD (Fas associated via death domain)
Organism: Homo sapiens
Source: PhosphoSitePlus regulatory sites
Protein type: Adaptor/scaffold; Apoptosis
UniProt: Q13158

Modified sites with a known effect (6):
- K120 sumoylation: RRLARQLkVSDTKID | domain Death | function: molecular association, regulation; intracellular localization | protein binding: CASP10 (induced); DRP1 (induced) | PMID 27799292
- K125 sumoylation: QLKVSDTkIDSIEDR | domain Death | function: molecular association, regulation; intracellular localization | protein binding: CASP10 (induced); DRP1 (induced) | PMID 27799292
- K149 sumoylation: RESLRIWkNTEKENA | domain Death | function: molecular association, regulation; intracellular localization | protein binding: CASP10 (induced); DRP1 (induced) | PMID 27799292
- S194 phosphorylation: QNRSGAMsPMSWNSD | function: intracellular localization; protein conformation | process: cell cycle regulation; apoptosis, altered; carcinogenesis, altered; cell growth, induced; apoptosis, induced; apoptosis, inhibited | PMID 12702765; 12954630; 15001534; 15906275; 16061179; 18657552; 20890306; 21978935; 37146968
- S200 phosphorylation: MSPMSWNsDASTSEA | function: intracellular localization | note: S200 is important for nuclear retention of FADD | PMID 26253696
- S203 phosphorylation: MSWNSDAsTSEAS__ | function: phosphorylation | process: apoptosis, induced | note: enhances S194 phosphorylation; apoptosis and necrosis | PMID 21978935
